dTDP-2-deoxy-beta-L-fucose
KEGG compound C18636
Also called: dTDP-L-2-deoxyfucose

Properties
Formula: C16H26N2O14P2
Exact mass: 532.0859
Mol weight: 532.33

Reactions
Aclacinomycin T + dTDP-2-deoxy-beta-L-fucose <=> Aclacinomycin S + dTDP (R09332, EC 2.4.1.327)

Cross-references
PubChem: 124489310
